The role of GTSE1 in G2/M progression after G2 checkpoint

Organism: Homo sapiens
Source: Reactome R-HSA-8852276; GO: regulation of cell cycle G2/M phase transition (GO:1902749)

GTSE1 (B99) was identified as a microtubule-associated protein product of the mouse B99 gene, which exhibits both a cell cycle regulated expression, with highest levels in G2, and DNA damage triggered expression under direct control of TP53 (p53) (Utrera et al. 1998, Collavin et al. 2000). Human GTSE1, similar to the mouse counterpart, binds to microtubules, shows cell cycle regulated expression with a peak in G2 and plays a role in G2 checkpoint recovery after DNA damage but is not transcriptionally regulated by TP53 (Monte et al. 2003, Monte et al. 2004, Scolz et al. 2012).
In G1 cells, GTSE1 is found at the microtubule lattice, likely due to direct binding to tubulin. An evolutionarily conserved interaction between GTSE1 and MAPRE1 (EB1), a microtubule plus end protein, promotes GTSE1 localization to the growing tip of the microtubules, which contributes to cell migration and is likely involved in cancer cell invasiveness. Highly invasive breast cancer cell lines exhibit high GTSE1 levels in G1, while GTSE1 levels in G1 are normally low. At the beginning of mitotic prometaphase, GTSE1 is phosphorylated by mitotic kinase(s), possibly CDK1, in proximity to the MAPRE1-binding region, causing GTSE1 dissociation from the plus end microtubule ends (Scolz et al. 2012).
During G2 checkpoint recovery (cell cycle re-entry after DNA damage induced G2 arrest), GTSE1 relocates to the nucleus where it binds TP53 and, in an MDM2-dependent manner, promotes TP53 cytoplasmic translocation and proteasome mediated degradation (Monte et al. 2003, Monte et al. 2004). Relocation of GTSE1 to the nucleus in G2 phase depends on PLK1-mediated phosphorylation of GTSE1 (Liu et al. 2010).
GTSE1-facilitated down-regulation of TP53 in G2 allows cells to avoid TP53 mediated apoptosis upon DNA damage and to re-enter cell cycle (Monte et al. 2003). While TP53 down-regulation mediated by GTSE1 in G2 correlates with decreased expression of TP53 target genes involved in apoptosis and cell cycle arrest, GTSE1 can also increase the half-life of the TP53 target p21 (CDKN1A). GTSE1-mediated stabilization of CDKN1A involves interaction of GTSE1 with CDKN1A and its chaperone complex, consisting of HSP90 and FKBPL (WISp39), and may be involved in resistance to paclitaxel treatment (Bublik et al. 2010).
References, PMID: 9724637, 12750368, 14707141, 20018861, 23236459, 20577264, 10984615

Part of: G2/M Transition

Steps, following the curated links (steps without a link are placed after those that make their inputs):

Step 1. GTSE1 binds PLK1
Reaction: p-T210-PLK1 + GTSE1 -> GTSE1:p-T210-PLK1
Takes place in: cytosol
GTSE1 binds PLK1. The two proteins co-localize on centrosomes from G2 phase to prophase, but not after metaphase (Liu et al. 2010).
Where:
  p-T210-PLK1: with O-phospho-L-threonine at 210
  GTSE1:p-T210-PLK1 = complex of p-T210-PLK1, GTSE1
References, PMID: 20577264
Leads to: step 2

Step 2. PLK1 phosphorylates GTSE1
Reaction: ATP + GTSE1:p-T210-PLK1 -> p-T210-PLK1 + p-S435-GTSE1 + ADP
Takes place in: cytosol
Catalyst: GTSE1:p-T210-PLK1, protein serine/threonine kinase activity (active unit: p-T210-PLK1) (EC 2.7.11.-)
Activated PLK1 phosphorylates GTSE1 on serine residue S435, located in immediate vicinity of the GTSE1 nuclear localization signal (NLS) R431RR433 (Arg431Arg432Arg433). PLK1-mediated phosphorylation promotes GTSE1 nuclear translocation, possibly by exposing the NLS of GTSE1 to the nuclear import machinery. PLK1 can also phosphorylate human GTSE1 on serine residue S233. S233 is not evolutionarily conserved and is therefore not shown (Liu et al. 2010).
Where:
  p-S435-GTSE1: with O-phospho-L-serine at 435
References, PMID: 20577264
Leads to: step 3

Step 3. GTSE1 translocates to the nucleus
Reaction: p-S435-GTSE1 [cytosol] -> p-S435-GTSE1 [nucleoplasm]
PLK1-mediated phosphorylation of GTSE1 is needed for nuclear accumulation of GTSE1, probably because it exposes the nuclear localization signal (NLS) of GTSE1 to the nuclear import machinery. Nuclear localization of GTSE1 is not needed for normal G2 phase progression, but is needed for the G2 checkpoint recovery (cell cycle re-entry after G2 checkpoint arrest) (Liu et al. 2010).
References, PMID: 20577264
Leads to: step 4

Step 4. GTSE1 binds TP53
Reaction: PolyUb-TP53 Tetramer + p-S435-GTSE1 -> p-S435-GTSE1:PolyUb-TP53 Tetramer
Takes place in: nucleoplasm
Since MDM2-mediated ubiquitination of TP53 promotes translocation of TP53 to the cytosol, and since GTSE1-facilitated translocation of TP53 to the cytosol depends on the functional MDM2 (with no reported interaction between GTSE1 and MDM2) (Monte et al. 2004), it is plausible that GTSE1 binds to TP53 polyubiquitinated by MDM2. The interaction between TP53 and GTSE1 involves the C-terminal regulatory domain of TP53 and the C-terminus of GTSE1 (Monte et al. 2003).
Where:
  PolyUb-TP53 Tetramer = complex of 4 PolyUb-TP53
  PolyUb-TP53: with ubiquitinylated lysine
  p-S435-GTSE1:PolyUb-TP53 Tetramer = complex of PolyUb-TP53 Tetramer, p-S435-GTSE1
References, PMID: 12750368, 14707141
Follows, from another pathway: MDM2 ubiquitinates TP53 (in Stabilization of p53)
Leads to: step 5

Step 5. GTSE1 promotes translocation of TP53 to the cytosol
Reaction: p-S435-GTSE1:PolyUb-TP53 Tetramer [nucleoplasm] -> p-S435-GTSE1:PolyUb-TP53 Tetramer [cytosol]
Binding of GTSE1 to TP53 (p53) in the nucleus promotes translocation of TP53 to the cytosol. This process is dependent on the nuclear export signal (NES) of GTSE1 (Monte et al. 2004).
References, PMID: 14707141
Leads to: step 6

Step 6. GTSE1 facilitates proteasome-mediated degradation of TP53
Reaction: p-S435-GTSE1:PolyUb-TP53 Tetramer -> p-S435-GTSE1 + ubiquitin
Takes place in: cytosol
Catalyst: 26S proteasome, endopeptidase activity
GTSE1 promotes down-regulation of TP53 in a proteasome-dependent way. Nuclear export of TP53 facilitated by GTSE1 and MDM2likely makes ubiquitinated TP53 available to the proteasome machinery. GTSE1-mediated decrease of TP53 levels is needed for the G2 checkpoint recovery (cell cycle re-entry after DNA damage induced G2 arrest) and rescues cells from DNA damage induced apoptosis during S/G2 phase (Monte et al. 2003, Monte et al. 2004).
Where:
  ubiquitin = any of RPS27A(1-76), UBA52(1-76), UBB(1-76), UBB(77-152), UBB(153-228), UBC(1-76), UBC(77-152), UBC(153-228), UBC(229-304), UBC(305-380), UBC(381-456), UBC(457-532), UBC(533-608), UBC(609-684)
  26S proteasome = complex of 20S CP, 19S regulatory particle
  20S CP = complex of 2 20S CP inner ring, 2 20S CP outer ring
  20S CP inner ring = complex of PSMB3, PSMB7, PSMB5, PSMB6, PSMB4, PSMB2, PSMB1
  20S CP outer ring = complex of PSMA6, PSMA3, PSMA7, PSMA1, PSMA5, PSMA2, PSMA4
  19S regulatory particle = complex of 19S RP lid, 19S RP base
  19S RP lid = complex of PSMD8, LP2
  LP2 = complex of 19S RP Lid Module 1, 19S RP LP3
  19S RP Lid Module 1 = complex of PSMD11, RPN8:RPN5:RPN9:RPN11
  RPN8:RPN5:RPN9:RPN11 = complex of PSMD14, PSMD7, PSMD12, PSMD13
  19S RP LP3 = complex of PSMD6, PSMD3, SEM1
  19S RP base = complex of ADRM1, PSMD1, RPT5:RPT4, PSMC2:PSMC1:PSMD2, RPT3:RPT6
  RPT5:RPT4 = complex of PSMC6, PSMC3
  PSMC2:PSMC1:PSMD2 = complex of RPT1:RPT2, PSMD2
  RPT1:RPT2 = complex of PSMC1, PSMC2
  RPT3:RPT6 = complex of PSMC5, PSMC4
References, PMID: 12750368, 14707141

Step 7. GTSE1 binds MAPRE1 (EB1) at microtubule plus ends
Reaction: GTSE1 + EB1:microtubule plus end -> GTSE1:EB1:microtubule plus end
Takes place in: cytosol
During interphase, GTSE1 localizes to the growing plus-end tip of microtubules by binding to the microtubule plus end protein MAPRE1 (EB1). This interaction involves two SKIP-like EB1-interaction motifs of GTSE1 and the C-terminal EB-homology (EBH) domain of MAPRE1. The interaction between GTSE1 and MAPRE1 is evolutionarily conserved. The interaction between GTSE1 and MAPRE1 at growing microtubule plus ends promotes cell migration, likely through microtubule-induced disassembly of focal adhesions. GTSE1 expression levels in G1 phase correlate with invasiveness of breast cancer cell lines (Scolz et al. 2012).
Where:
  EB1:microtubule plus end = complex of MAPRE1 homodimer, Microtubule
  MAPRE1 homodimer = complex of 2 MAPRE1
  Microtubule = complex of 13 Microtubule protofilament
  GTSE1:EB1:microtubule plus end = complex of GTSE1, EB1:microtubule plus end
References, PMID: 23236459
Leads to: step 8

Step 8. Mitotic phosphorylation-induced dissociation of GTSE1 from microtubule plus ends
Reaction: GTSE1:EB1:microtubule plus end + 2 ATP -> EB1:microtubule plus end + 2 ADP + p-T513,T526-GTSE1
Takes place in: cytosol
Catalyst: Mitotic kinase, protein serine/threonine kinase activity (EC 2.7.11.-)
Starting in mitotic prometaphase, GTSE1 becomes phosphorylated at threonine residues T513 and T526 (and possibly other sites), located adjacent to the two SKIP-like motifs involved in binding to MAPRE1 (EB1). Mitotic phosphorylation of GTSE1 inhibits its association with microtubule plus ends. CDK1 activity inhibits the association of recombinant human GTSE1 with microtubule plus ends in Xenopus extracts, but it is not certain whether CDK1 or another mitotic kinase phosphorylates GTSE1 (Scolz et al. 2012).
Where:
  p-T513,T526-GTSE1: with O-phospho-L-threonine at 513, O-phospho-L-threonine at 526
  Mitotic kinase = any of CCNB1,CCNB2:p-T161-CDK1
  CCNB1,CCNB2:p-T161-CDK1 = any of CCNB1:p-T161-CDK1, CCNB2:p-T161-CDK1
  CCNB1:p-T161-CDK1 = complex of CCNB1, p-T161-CDK1
  p-T161-CDK1: with O-phospho-L-threonine at 161
  CCNB2:p-T161-CDK1 = complex of CCNB2, p-T161-CDK1
References, PMID: 23236459
Follows, from another pathway: Dephosphorylation of cytoplasmic Cyclin B1/B2:phospho-Cdc2 (Thr 14, Tyr 15) complexes by CDC25B (in Cyclin A/B1/B2 associated events during G2/M transition)

Step 9. GTSE1 binds CDKN1A
Reaction: GTSE1 + CDKN1A + HSP90 dimer + FKBPL -> GTSE1:CDKN1A:FKBPL:HSP90
Takes place in: cytosol
Stabilization of the newly synthesized protein product of the CDKN1A (p21) gene, a CDK inhibitor and a TP53 (p53) transcriptional target, requires binding of CDKN1A to FKBPL (WISp39). FKBPL simultaneously interacts with CDKN1A and a chaperone protein HSP90, forming a ternary complex (Jascur et al. 2005). GTSE1 was identified as another component of the complex of CDKN1A, FKBPL and HSP90. GTSE1 directly interacts with CDKN1A and FKBPL and contributes to CDKN1A stabilization (Bublik et al. 2010). Increased CDKN1A levels delay G2/M onset and rescue cells from G2 checkpoint-induced apoptosis, thus causing resistance to taxol induced cytotoxicity (Yu et al. 1998, Bublik et al. 2010).
Where:
  HSP90 dimer = any of HSP90, HSP90 homodimer
  HSP90 = complex of 2 HSP90AA1(2-732)
  HSP90 homodimer = complex of 2 HSP90AB1(2-724)
  GTSE1:CDKN1A:FKBPL:HSP90 = complex of GTSE1, CDKN1A, HSP90 dimer, FKBPL
References, PMID: 9844631, 20018861, 15664193
Follows, from another pathway: TP53 stimulates CDKN1A (p21) transcription (in Transcriptional activation of cell cycle inhibitor p21)

Step 10. GTSE1 binds microtubule lattice in interphase cells
Reaction: GTSE1 + Microtubule -> GTSE1:microtubule
Takes place in: cytosol
In interphase cells, GTSE1 localizes to the microtubule lattice, probably due to direct binding to tubulin (Scolz et al. 2012).
Where:
  GTSE1:microtubule = complex of GTSE1, Microtubule
References, PMID: 23236459

Participating genes (47): ADRM1, CCNB1, CCNB2, CDK1, CDKN1A, FKBPL, GTSE1, HSP90AA1, HSP90AB1, MAPRE1, PLK1, PSMA1, PSMA2, PSMA3, PSMA4, PSMA5, PSMA6, PSMA7, PSMB1, PSMB2, PSMB3, PSMB4, PSMB5, PSMB6, PSMB7, PSMC1, PSMC2, PSMC3, PSMC4, PSMC5, PSMC6, PSMD1, PSMD11, PSMD12, PSMD13, PSMD14, PSMD2, PSMD3, PSMD6, PSMD7, PSMD8, RPS27A, SEM1, TP53, UBA52, UBB, UBC